Relations of Homo sapiens alpha-maltotriose in Recon X, through Pathway Commons
These relations were computed from reaction records, so a cited paper may support only one of the underlying steps.

alpha-maltotriose is produced from Maltotetraose [PMID 385176, 890964, 8528071].
alpha-maltotriose is used to produce D-glucopyranose [PMID 3049072, 3143729, 12370436]; Maltotetraose [PMID 385176, 890964, 8528071]; maltose [PMID 3049072, 3143729, 3897250, 12370436, 12547908].
alpha-maltotriose reacts with D-fructose [PMID 385176, 890964, 8528071]; D-glucopyranose [PMID 385176, 890964, 8528071].